Reaction: diphosphate + fluoroacetyl-CoA + AMP = fluoroacetate + ATP + CoA
Mass and charge balanced.
Compounds:
- diphosphate (MNXM11; chebi:33019), HO7P2, charge -3, SMILES [H]OP(=O)([O-])OP(=O)([O-])[O-]
- fluoroacetyl-CoA (MNXM5161; chebi:61623), C23H33FN7O17P3S, charge -4, SMILES CC(C)(COP(=O)([O-])OP(=O)([O-])OC[C@H]1O[C@@H](N2C=NC3=C2N=CN=C3N)[C@H](O)[C@@H]1OP(=O)([O-])[O-])[C@@H](O)C(=O)NCCC(=O)NCCSC(=O)CF
- AMP (MNXM728294; chebi:456215), C10H12N5O7P, charge -2, SMILES NC1=NC=NC2=C1N=CN2[C@@H]1O[C@H](COP(=O)([O-])[O-])[C@@H](O)[C@H]1O
- fluoroacetate (MNXM1475; chebi:18172), C2H2FO2, charge -1, SMILES O=C([O-])CF
- ATP (MNXM3; chebi:30616), C10H12N5O13P3, charge -4, SMILES NC1=NC=NC2=C1N=CN2[C@@H]1O[C@H](COP(=O)([O-])OP(=O)([O-])OP(=O)([O-])[O-])[C@@H](O)[C@H]1O
- CoA (MNXM727276; chebi:57287), C21H32N7O16P3S, charge -4, SMILES CC(C)(COP(=O)([O-])OP(=O)([O-])OC[C@H]1O[C@@H](N2C=NC3=C2N=CN=C3N)[C@H](O)[C@@H]1OP(=O)([O-])[O-])[C@@H](O)C(=O)NCCC(=O)NCCS

The same reaction in each source database:
- SABIO-RK: ATP + Coenzyme A + Fluoroacetate = Diphosphate + AMP + Fluoroacetyl-CoA

Names: acetate--CoA ligase
EC numbers: 6.2.1.1 (acetate--CoA ligase)
Source identifiers: SABIO-RK 9624
MetaNetX MNXR133852
